4-((3-(5,6-dihydro-4H-(2,3')bipyridinyl-3-ylidene)propenyl)phenyl)dimethylamine
organism not stated, Comparative Toxicogenomics Database, MeSH C412895

Interactions in context:
- 4-((3-(5,6-dihydro-4H-(2,3')bipyridinyl-3-ylidene)propenyl)phenyl)dimethylamine binds to and results in increased activity of CHRNA7 protein (PMID 10945867)
